Candidate Homo sapiens genes, from OCR of the figure and alias matching: CTNNB1, LGR5, RNF43, ZNRF3, APC, LRP5, LRP6, MYC, CCND1

Caption: The role of LGR5 in the WNT/β-catenin pathway. (a) In absence of WNT, the canonical WNT/β-catenin signaling pathway is off. Central destruction complex including Axin, Glycogen Synthase Kinase 3 Beta (GSK3 β), Adenomatous Polyposis Coli (APC) and Casein kinase 1 (CK1) induce the degradation of β-catenin. (b) In the presence of WNT, WNT binds to receptors Frizzled (FZD) and Low-Density Lipoprotein Receptor Related Protein 5 and 6 (LRP5/6), inducing dissociation of β-catenin from central destruction complex, which leads to accumulation of β-catenin. β-catenin binds to transcription factors TFC/LEF and activation of proto-oncogenic WNT target genes (c-MYC, CyclinD1 and Axin2). RING finger protein 43 (RNF43) and its homolog Zinc/Ring finger protein 3 (ZNRF3) negatively regulate WNT pathway by internalizing and degrading FZD and LRP5/6. (c) In the presence of R-spondin (RSPO), LGR5 binds to RSPO, RNF43/ZNRF3 is neutralized, and intracellular β-catenin is accumulated and increased, leading to enhanced activation of the WNT signaling pathway. Created in BioRender. Wang, J. (2024) https://BioRender.com/a56w665
Paper: LGR5: An emerging therapeutic target for cancer metastasis and chemotherapy resistance. Wanqi Wang, et al. Cancer Metastasis Rev. 2025 Jan 17;44(1). PMC11742290, F2
Pathway figure: LGR5 in the WNT/Beta-catenin pathway
